# Clomethiazole
KEGG drug group DG00923

Members:
  D07330  Clomethiazole (INN)
  D07725  Clomethiazole edisilate

Comment:
  ATC code: N05CM02
